Caption: Schematic illustration showing the main signaling events occurring during DZ preconditioning in neurons. DZ administration initiates preconditioning by depolarizing mitochondria and increasing ROS production. Protection against OGD develops following the activation of the Akt-mTOR-S6K signaling cascade resulting in increased viability of neurons and preservation of OCR following OGD.
Paper: The mechanistic target of rapamycin (mTOR) pathway and S6 Kinase mediate diazoxide preconditioning in primary rat cortical neurons. Somhrita Dutta, et al. J Neurochem. ;134(5):845-856. PMC5667543, F7
Pathway figure: Schematic illustration showing the main signaling events occurring during DZ preconditioning in neurons
